Kinetic measurements of one enzymatic reaction
Homo sapiens: palmitoyl-CoA hydrolase (EC 3.1.2.2), THEM4 (Q5T1C6). Source: The Akt C-terminal modulator protein is an acyl-CoA thioesterase of the Hotdog-Fold family (PMID 19453107).
  forward direction
  values for mutant delta39 C-terminal His6-tag, pH 7.5, 25.0 °C: Km(2-Methylpropanoyl-CoA) 0.000103 M, kcat(2-Methylpropanoyl-CoA) 0.5 s^-1, kcat/Km(2-Methylpropanoyl-CoA) 4900 M^-1 s^-1
Penicillium brevicompactum: Carboxylic ester hydrolases (EC 3.1.1), mpaH' (A0A0B5LB55). Source: Compartmentalized biosynthesis of mycophenolic acid (PMID 31209052).
  forward direction

Reaction: H2O + 2-Methylpropanoyl-CoA <-> Coenzyme A + Isobutanoate (SABIO-RK)